Candidate Homo sapiens genes, from OCR of the figure and alias matching: IPMK, SREBF1, MTOR, STAT3, CCND1

Caption: Putative anticancer effects of MTF exemplified by molecular and cellular key events. MTF affects key energy and metabolic processes such as the mitochondrial respiration (complex I), TCA cycle, fatty acid β-oxidation, gluconeogenesis, and glycolysis. MTF affects cellular fate processes such as cell cycle, cell growth, EMT, autophagy, and apoptosis. AMPK, the cellular key energy sensor, is phosphorylated in response to an increased AMP/ATP ratio and implicated in exerting several pleiotropic MTF effects. AMPK-dependent mechanisms include, e.g., inhibition of 4EBP1 via the Akt/PI3K/mTOR pathway. AMPK-independent mechanisms include, e.g., inhibition of mTORC1 by DDIT4. The pleiotropic effects of MTF on gene regulation include, e.g., downregulation of differentiation markers and modulation of epigenetic and mRNA features. Direct activation or inhibition processes are thoroughly known only for a limited number of molecules, such as LKB1 activation of AMPK. ΔΨM, mitochondrial membrane potential; 4EBP1, 4E-binding protein 1; ACC, acetyl-CoA carboxylase; Akt, AKT serine/threonine kinase 1; AMPK, AMP-activated protein kinase; BCL2, apoptosis regulator, BCL2; CCND1, cyclin D1; CSC, cancer stem cell; DDIT4, DNA damage inducible transcript 4; EMT, epithelial-to-mesenchymal transition; FOXO3, forkhead box O3; GPDH, glycerol-3-phosphate dehydrogenase; IPMK, inositol polyphosphate multikinase; LKB1, liver kinase B1; miRNA, micro RNA; mTORC1, target of rapamycin complex 1; SREBF1, sterol regulatory element binding transcription factor 1; STAT3, signal transducer and activator of transcription 3; TCA, tricarboxylic acid; TGFB1, transforming growth factor beta 1; VEGF, vascular endothelial growth factor. Phosphorylated molecules are indicated by a prefix p.
Paper: Pleiotropic Effects of Metformin on Cancer. Hans-Juergen Schulten. Int J Mol Sci. 2018 Oct;19(10):2850. PMC6213406, F1
Pathway figure: Putative anticancer effects of MTF exemplified by molecular and cellular key events
